Ortholog: BCL2-associated athanogene 3
KEGG ortholog K09557
Symbol: BAG3

## Diseases
* Charcot-Marie-Tooth disease (H00264)
* Dilated cardiomyopathy (H00294)
* Myofibrillar myopathies (H00595)
* Distal hereditary motor neuropathies (H00856)

## Functional classification
* KEGG Orthology (KO) > Brite Hierarchies > Protein families: genetic information processing > Chaperones and folding catalysts
* KEGG Orthology (KO) > Brite Hierarchies > Protein families: genetic information processing > Membrane trafficking
* Chaperones and folding catalysts > Other chaperones and cochaperones > BAG
* Membrane trafficking > Autophagy > Aggrephagy > Other aggrephagy associated proteins

## Genes in model organisms
* Homo sapiens (human): BAG3
* Mus musculus (house mouse): Bag3
* Rattus norvegicus (rat): Bag3
* Danio rerio (zebrafish): bag3

## References
* Behl C. BAG3 and friends: co-chaperones in selective autophagy during aging and disease. Autophagy 7:795-8 (2011) doi:10.4161/auto.7.7.15844
* Takayama S et al. An evolutionarily conserved family of Hsp70/Hsc70 molecular chaperone regulators. J Biol Chem 274:781-6 (1999) PMID:9873016
